A compound

## Properties
* Formula: C21H24N2O3
* Exact mass: 352.1787
* Mol weight: 352.43

## Reactions
* this compound + NADP+ <=> Vomilenine + NADPH + H+ (R05878, EC 1.5.1.32)
* 17-O-Acetylnorajmaline + NADP+ <=> this compound + NADPH + H+ (R05879, EC 1.3.1.73)

## Pathways
* Indole alkaloid biosynthesis (map00901)
* Metabolic pathways (map01100)
* Biosynthesis of secondary metabolites (map01110)

## Modules
* Ajmaline biosynthesis, geissoschizine => ajmaline (M00979)

## Classification
* Phytochemical compounds > Alkaloids > Alkaloids derived from tryptophan and anthranilic acid > Indole alkaloids

This compound is 1,2-Dihydrovomilenine.
KEGG compound C11808
Also called: 2-beta-(R)-1,2-Dihydrovomilenine; (2R)-1,2-Dihydrovomilenine

## Cross-references
* PubChem: 13972
* ChEBI: 17372
* J-GLOBAL: J2.777.549G
